Probable bifunctional methylenetetrahydrofolate dehydrogenase/cyclohydrolase 2 (gene MTHFD2L, UniProt Q9H903, HMDBP07262, locus 4q13.3); also called Methenyltetrahydrofolate cyclohydrolase, NAD-dependent methylenetetrahydrofolate dehydrogenase, NADP-dependent methylenetetrahydrofolate dehydrogenase 2-like protein, MTHFD2-like

Organism: Homo sapiens
EC: 1.5.1.15, 1.5.1.5, 3.5.4.9
General function: Involved in catalytic activity
Domains: THF_DHG_CYH (PF00763), THF_DHG_CYH_C (PF02882)

Reactions
reaction R01218 (experimental data)
5,10-Methenyltetrahydrofolic acid + Water = 10-Formyltetrahydrofolate (experimental data)
reaction R01655 (experimental data)

Pathways
One carbon pool by folate (map00670); tetrahydrofolate interconversion

Associated metabolites
Magnesium; NAD; NADH; 5,10-Methylene-THF; 5,10-Methenyltetrahydrofolic acid; Water; 10-Formyltetrahydrofolate; Hydrogen Ion

Gene Ontology
Biological process: purine nucleotide biosynthetic process; one-carbon metabolic process; methionine biosynthetic process; folic acid-containing compound biosynthetic process; histidine biosynthetic process; tetrahydrofolate interconversion
Cellular component: mitochondrion; mitochondrial inner membrane
Function: catalytic activity; binding
Molecular function: methylenetetrahydrofolate dehydrogenase (NAD+) activity; nucleotide binding; methenyltetrahydrofolate cyclohydrolase activity; methylenetetrahydrofolate dehydrogenase (NADP+) activity
Process: folic acid and derivative metabolic process; cellular aromatic compound metabolic process; folic acid and derivative biosynthetic process; metabolic process; cellular metabolic process

References
PMID 14702039, PMID 15815621, PMID 15489334